Organism: Saccharomyces cerevisiae
Source: iPTMnet
Note: the organism is that of the substrates

Substrates (phosphorylation sites) (9):
- FPS1 (Fps1p): S537 (PhosphoGRID); T231 (PhosphoGRID); PMID 17620418, 16885417
- STE50 (Ste50p): S155 (PhosphoGRID); S196 (PhosphoGRID); S202 (PhosphoGRID); S248 (PhosphoGRID); T244 (PhosphoGRID); T341 (PhosphoGRID); PMID 18854322, 20932477, 17330950, 17563356, 18407956, 19779198, 20702584, 21177495, 19795423, 19823750
- HXT1 (hexose transporter HXT1): S46 (PhosphoGRID); PMID 17330950, 19779198, 19795423, 19823750, 21177495
- YLR257W (uncharacterized protein): S197 (PhosphoGRID); PMID 17563356, 19779198, 19795423, 19823750, 21126336, 21177495
- SMP1 (Smp1p): S348 (PhosphoGRID); S357 (PhosphoGRID); S376 (PhosphoGRID); T365 (PhosphoGRID); PMID 12482976, 21177495
- RCK2 (serine/threonine protein kinase RCK2): S520 (PhosphoGRID); T379 (PhosphoGRID); PMID 10805732, 11344302
- HSL1 (protein kinase HSL1): S1220 (PhosphoGRID); PMID 16688223, 17287358
- SHO1 (osmosensor SHO1): S166 (PhosphoGRID); S166 (RLIMS-P); PMID 17363249
- SKO1 (Sko1p): S108 (PhosphoGRID); S126 (PhosphoGRID); T113 (PhosphoGRID); PMID 11230135, 19795423, 17563356

Enzyme: HOG1
